FAS mediates apoptosis, inflammation, and treatment of pathogen infection
FAS mediates apoptosis, inflammation, and treatment of pathogen infection. Liying Hu, et al. Front Cell Infect Microbiol. 2025;15(NA). PMC12052831, F2

FAS-mediated non-apoptotic signaling pathways and the crosstalk with apoptotic signaling pathway

Automatic matches of the figure's words to Homo sapiens gene names (unchecked): FAS, FADD, EGF, DAXX, STAT3, SRC, RIPK1, NOX3, TAB1, TAB2, TAB3, XIAP
